Organism: Mus musculus
Source: PhosphoSitePlus regulatory sites

Modified sites with a known effect (2):
- S250 phosphorylation: FPLRKTAsEPNLKVR | function: molecular association, regulation | protein binding: 14-3-3 epsilon (induced) | PMID 11114197
- S488 phosphorylation: RPLSRTQsSPLPQSP | function: molecular association, regulation | protein binding: 14-3-3 epsilon (induced); MEF2C (disrupted) | PMID 11114197

Protein: Hdac5 (histone deacetylase 5)
Protein type: DEACETYLASE; Deacetylase; EC 3.5.1.98; Hydrolase
UniProt: Q9Z2V6
